# Thrombocytopenia
Organism: Homo sapiens
Source: DisGeNet, disease

Members (24):
1. ALB, ASPG, CSF2, CSF3, CYCS, EPO, ETV6, FCGR2A, GATA1, GP1BB, GP9, HLA-A, IFNA2, IL3, ITGA2B, ITGB3, ITPA, MTHFR, PECAM1, PF4, SPARC, TNFRSF10A, WDR1, XDH